3-hydroxy-9-apo-beta-caroten-9-one (cpd24751) in ModelSEED biochemistry

formula C13H20O2, charge 0, mass 208.0; SMILES CC(=O)/C=C/C1=C(C)C[C@@H](O)CC1(C)C; InChIKey HFRZSVYKDDZRQY-MVIFTORASA-N

Synonyms: (3E)-4-[(4R)-4-hydroxy-2,6,6-trimethylcyclohex-1-en-1-yl]but-3-en-2-one; (3R)-hydroxy-beta-ionone; 3-hydroxy-beta-ionone

MetaCyc CPD-7200; ChEBI 53173

Formed in:
- 2 O2 + Lutein => 3-hydroxy-9-apo-delta-caroten-9-one + 3-hydroxy-9-apo-beta-caroten-9-one + 4,9-dimethyldodeca-2,4,6,8,10-pentaene-1,12-dial (rxn24497, EC 1.14.99.-)
- 2 O2 + Zeaxanthin => 2 3-hydroxy-9-apo-beta-caroten-9-one + 4,9-dimethyldodeca-2,4,6,8,10-pentaene-1,12-dial (rxn24498, EC 1.14.99.-)
- O2 + Zeaxanthin => 3-hydroxy-9-apo-beta-caroten-9-one + (3R)-3-hydroxy-10'-apo-beta-carotenal (rxn56464)
- O2 + (3R)-3-hydroxy-10'-apo-beta-carotenal => 3-hydroxy-9-apo-beta-caroten-9-one + 4,9-dimethyldodeca-2,4,6,8,10-pentaene-1,12-dial (rxn56523)
- O2 + Lutein => 3-hydroxy-9-apo-beta-caroten-9-one + (3R,6R)-3-hydroxy-10'-apo-alpha-carotenal (rxn56525)
- O2 + beta-Cryptoxanthin => beta-apo-10'-carotenal + 3-hydroxy-9-apo-beta-caroten-9-one (rxn56527)